5 reactions in ModelSEED biochemistry, ordered through shared intermediates.

1. rxn12494 | ubiquinol oxidase | O2 [inside] + 4 H+ [inside] + 2 Ubiquinol-8 [inside] => 2 H2O [inside] + 4 H+ [outside] + 2 Ubiquinone-8 [inside] | EC 1.10.3.-
2. rxn37452 | ubiquinol oxidase | O2 [inside] + 4 H+ [inside] + 2 ubiquinol(9) [inside] => 2 H2O [inside] + 4 H+ [outside] + 2 Ubiquinone-9 [inside] | EC 1.10.3.-
3. rxn37453 | ubiquinol oxidase | O2 [inside] + 4 H+ [inside] + 2 ubiquinol(10) [inside] => 2 H2O [inside] + 4 H+ [outside] + 2 Ubidecarenone [inside] | EC 1.10.3.-
4. rxn40862 | unnamed reaction | L-Proline + Ubiquinones <=> H+ + 1-Pyrroline-5-carboxylate + Ubiquinols | EC 1.5.5.2
5. rxn44766 | unnamed reaction | O2 [inside] + 5 H+ [inside] + 2 Ubiquinols [inside] <=> 2 H2O [inside] + 5 H+ [outside] + 2 Ubiquinones [inside]

Name of this MetaCyc pathway: proline to cytochrome bo oxidase electron transfer
Classes: Aerobic Respiration; Electron Transfer; ; Generation of Precursor Metabolite and Energy